iCN718: SUC transport
Organism: Acinetobacter baumannii AYE
1 reaction.

1. Sucrose transport in via ABC transport (SUCRabc)
   ATP C10H12N5O13P3 [cytosol] + H2O [cytosol] + Sucrose C12H22O11 [extracellular space] => ADP C10H12N5O10P2 [cytosol] + H+ [cytosol] + Phosphate [cytosol] + Sucrose C12H22O11 [cytosol]